Methionine metabolism in Saccharomyces cerevisiae S288C
Subsystem of OptFlux repository model iIN800, a genome-scale metabolic model of Saccharomyces cerevisiae S288C. It holds 12 reactions and 9 genes.

- methanethiol_CH4S + O-acetyl-L-homoserine_C6H11NO4 => acetate_C2H4O2 + L-methionine_C5H11NO2S in the cytosol. O-acetylhomoserine sulfhydrylase (EC 2.5.1.49), encoded by MET17 [YLR303W].
- L-methionine_C5H11NO2S + ATP_C10H16N5O13P3 => S-adenosyl-L-methionine_C15H22N6O5S + phosphate_H3O4P + diphosphate_H4O7P2 in the cytosol. S-adenosylmethionine synthetase 2 (EC 2.5.1.6), encoded by SAM2 [YDR502C].
- S-adenosyl-L-methionine_C15H22N6O5S + 2-(3-amino-3-carboxypropyl)-L-histidine_C10H16N4O4 => 2-[3-carboxy-3-(methylammonio)propyl]-L-histidine_C11H18N4O4 + S-adenosyl-L-homocysteine_C14H20N6O5S in the cytosol. Diphthine synthase (EC 2.1.1.98), encoded by DPH5 [YLR172C].
- S-adenosyl-L-homocysteine_C14H20N6O5S => homocysteine_C4H9NO2S + adenosine_C10H13N5O4 in the cytosol. Adenosylhomocysteinase (EC 3.3.1.1), encoded by SAH1 [YER043C].
- 5-methyltetrahydrofolate_C20H25N7O6 + homocysteine_C4H9NO2S => L-methionine_C5H11NO2S + tetrahydrofolate_C19H23N7O6 in the cytosol. Methionine synthase (EC 2.1.1.13), no gene assigned.
- L-methionine_C5H11NO2S + ATP_C10H16N5O13P3 => S-adenosyl-L-methionine_C15H22N6O5S + phosphate_H3O4P + diphosphate_H4O7P2 in the cytosol. S-adenosylmethionine synthetase 1 (EC 2.5.1.6), encoded by SAM1 [YLR180W].
- 5-methyltetrahydropteroyltri-L-glutamate_C30H39N9O12 + homocysteine_C4H9NO2S => L-methionine_C5H11NO2S + tetrahydropteroyltri-L-glutamate_C29H37N9O12 in the cytosol. 5-methyltetrahydropteroyltriglutamate--homocysteine methyltransferase (EC 2.1.1.14), encoded by MET6 [YER091C].
- O-acetyl-L-homoserine_C6H11NO4 + H2S_H2S => acetate_C2H4O2 + homocysteine_C4H9NO2S in the cytosol. O-acetylserine sulfhydrylase (EC 2.5.1.47), encoded by MET17 [YLR303W].
- O-acetyl-L-homoserine_C6H11NO4 + H2S_H2S => acetate_C2H4O2 + homocysteine_C4H9NO2S in the cytosol. O-acetylserine sulfhydrylase (EC 2.5.1.47), encoded by MET17 [YLR303W].
- L-cystathionine_C7H14N2O4S => NH3_H3N + homocysteine_C4H9NO2S + pyruvate_C3H4O3 in the cytosol. Putative cystathionine beta-lyase (EC 4.4.1.8), encoded by IRC7 [YFR055W].
- O-succinyl-L-homoserine_C8H13NO6 <=> succinate_C4H6O4 + NH3_H3N + 2-oxobutanoate_C4H6O3 in the cytosol. O-succinylhomoserine (thiol)-lyase (EC 2.5.1.48), encoded by YML082W.
- L-cystathionine_C7H14N2O4S => NH3_H3N + L-cysteine_C3H7NO2S + 2-oxobutanoate_C4H6O3 in the cytosol. Cystathionine gamma-lyase (EC 4.4.1.1), encoded by CYS3 [YAL012W].